Thiamine diphosphate biosynthesis in Neisseria meningitidis serogroup C / serotype 2a (strain ATCC 700532 / DSM 15464 / FAM18)

Class: Cofactor biosynthesis

Member: Phosphomethylpyrimidine synthase, gene thiC (NMC2021), UniProt A1KWC0, EC 4.1.99.17
  5-amino-1-(5-phospho-beta-D-ribosyl)imidazole + S-adenosyl-L-methionine = 4-amino-2-methyl-5-(phosphooxymethyl)pyrimidine + CO + 5'-deoxyadenosine + formate + L-methionine + 3 H(+) [RHEA:24840]
  Cofactors: [4Fe-4S] cluster
  Evidence for the pathway: by sequence model
Member: Thiazole synthase, gene thiG (NMC2052), UniProt A1KWF0, EC 2.8.1.10
  [ThiS sulfur-carrier protein]-C-terminal-Gly-aminoethanethioate + 2-iminoacetate + 1-deoxy-D-xylulose 5-phosphate = [ThiS sulfur-carrier protein]-C-terminal Gly-Gly + 2-[(2R,5Z)-2-carboxy-4-methylthiazol-5(2H)-ylidene]ethyl phosphate + 2 H2O + H(+) [RHEA:26297]
  Location: Cytoplasm
  Function: Catalyzes the rearrangement of 1-deoxy-D-xylulose 5-phosphate (DXP) to produce the thiazole phosphate moiety of thiamine. Sulfur is provided by the thiocarboxylate moiety of the carrier protein ThiS. In vitro, sulfur can be provided by H(2)S.
  Evidence for the pathway: by sequence model
